# glutamate/aspartate transport system substrate-binding protein
KEGG ortholog K10001
Symbol: gltI, aatJ

## Pathways
  ABC transporters (map02010)
  Two-component system (map02020)

## Functional classification
  KEGG Orthology (KO) > Brite Hierarchies > Protein families: signaling and cellular processes > Transporters
  Transporters > ABC transporters, prokaryotic type > Phosphate and amino acid transporters > Glutamate/aspartate transporter

## Genes in model organisms
  Escherichia coli K-12 MG1655: gltI
  Pseudomonas aeruginosa PAO1: PA1342, PA5082

## Cross-references
  COG: COG0834
  TC: 3.A.1.3.4 3.A.1.3.19 3.A.1.3.22

## References
  Walshaw DL et al. Distribution of a sub-class of bacterial ABC polar amino acid transporter and identification of an N-terminal region involved in solute specificity. FEBS Lett 414:397-401 (1997) PMID:9315727
  Willis RC and Furlong CE. Purification and properties of a periplasmic glutamate-aspartate binding protein from Escherichia coli K12 strain W3092. J Biol Chem 250:2574-80 (1975) PMID:1091635
